# SahR regulon

Organism: Cellvibrio japonicus Ueda107
Source: RegPrecise 3
Regulator type: Transcription factor
Regulation mode: repressor
Size: 5 genes in 2 operons
Method: comparative genomics reconstruction; positions are relative to the first gene's start codon

Regulated operons:
- metH. Site: ATATCAATTTTTTTTGATAT at -63 (score 6.4). Genes: metH (CJA_2542): 5-methyltetrahydrofolate--homocysteine methyltransferase (EC 2.1.1.13).
- sahR-metK-ahcY-metF. Site: ATATCAAAAAATTTTGATAT at -23 (score 7.1). Genes: sahR (CJA_0208): Transcriptional regulator of methionine metabolism, ArsR family; metK (CJA_0207): S-adenosylmethionine synthetase (EC 2.5.1.6); ahcY (CJA_0206): Adenosylhomocysteinase (EC 3.3.1.1); metF (CJA_0205): 5,10-methylenetetrahydrofolate reductase (EC 1.5.1.20).

Biological process: Methionine metabolism
Effector: S-adenosylhomocysteine
Regulator family: ArsR
Regulator locus tag: CJA_0208
Regulog: SahR - Oceanospirillales/Alteromonadales
